Pathway figure: Suggested modes of the involvement of Nrf2/ARE in the regulation of AML cell differentiation
Paper: The Nrf2 transcription factor is a positive regulator of myeloid differentiation of acute myeloid leukemia cells. Irene Bobilev, et al. Cancer Biol Ther. 2011 Feb 1;11(3):317-329. PMC3047086, F9
Possible Homo sapiens genes, matched automatically to the figure's text: KEAP1, VDR, MAF, FOS, ATF2, JUN

Caption: Suggested modes of the involvement of Nrf2/ARE in the regulation of AML cell differentiation. Plant antioxidants, e.g., CA activate Nrf2 by releasing it from the inhibitory partner, Keap-1. As a result, Nrf2 binds to ARE sequences and heterodimerizes with small Maf proteins leading to the induction of phase II enzymes and other redox regulators, e.g., γGCS, responsible for glutathione synthesis, and thioredoxin. 1,25D can further activate the Nrf2/ARE pathway, possibly by post-transcriptionally activating Nrf2 via phosphorylation by signaling protein kinases (PKC, MAPKs and/or PI-3-K). In addition, 1,25D can probably further enhance γGCS expression by Nrf2/ARE-independent mechanism. The resulting generation of reducing conditions can increase the activity of AP-1 by maintaining the cysteine residues (C in KCR) in their reduced (SH) form, which is required for DNA binding. Ref-1 is a redox regulator. KCR is a tripeptide in the DNA binding region of both Jun and Fos. Our data indicate that Nrf2 can also positively regulate the expression AP-1 family proteins (cJun, cFos and ATF-2), further upregulating the AP-1 functional activity. Activated AP-1 can increase the expression of VDR and, perhaps, RXRα, resulting in the enhancement of the transcriptional activity of VDR/RXRα complex. A possibility exists that Nrf2 may also facilitate VDR and RXRα expression in an AP-1-inependent manner. Eventually, the enhancement of VDR function by 1,25D/CA is likely to increase the sensitivity of AML cells to the differentiation-inducing effects of lower concentrations of 1,25D.
